Pathway figure: Tumour immunogenicity, antigen presentation and immunological barriers in cancer immunotherapy
Paper: Tumour immunogenicity, antigen presentation and immunological barriers in cancer immunotherapy. David Escors. New J Sci. 2014 Jan 5;2014:734515. PMC3952940, F4

Caption: A simplified scheme of the intracellular signalling pathways which control DC maturation and antigen presentation functions is indicated in the figure. On top, the DC plasma membrane containing a series of receptors which will recognise a wide variety of ligands. Some of these receptors are shown on top, such as Fas, immunoglobulin receptors (FcR), CD40, lectin receptors, toll-like receptors (TLR) and interferons (IFN). The binding of the corresponding ligands to their receptors will activate critical signalling pathways, as indicated below the membrane in the figure. Their involvement in several aspects of immune regulation is briefly indicated in the figure below each pathway.
